An enzyme

## Reaction
- (1) ADP + D-glucose = AMP + D-glucose 6-phosphate
- (2) ADP + D-glucosamine = AMP + D-glucosamine 6-phosphate

## Reactions in KEGG
- ADP + D-Glucose <=> AMP + D-Glucose 6-phosphate (R05804)
- alpha-D-Glucose + ADP <=> alpha-D-Glucose 6-phosphate + AMP (R09085)
- beta-D-Glucose + ADP <=> beta-D-Glucose 6-phosphate + AMP (R09086)
- ADP + D-Glucosamine <=> AMP + D-Glucosamine 6-phosphate (R12594)

## Substrates
- ADP; D-glucose; D-glucosamine

## Products
- AMP; D-glucose 6-phosphate; D-glucosamine 6-phosphate

## Pathways
- Glycolysis / Gluconeogenesis (map00010)
- Metabolic pathways (map01100)
- Biosynthesis of secondary metabolites (map01110)
- Microbial metabolism in diverse environments (map01120)

This enzyme is ADP-specific glucose/glucosamine kinase.
EC 2.7.1.147
Class: Transferases > Transferring phosphorus-containing groups > Phosphotransferases with an alcohol group as acceptor
Systematic name: ADP:D-glucose/D-glucosamine 6-phosphotransferase
Also called: ADP-specific glucokinase; ADP-dependent glucokinase

## Comment
- Requires Mg2+. The enzyme, characterized from a number of hyperthermophilic archaeal species, is highly specific for ADP. No activity is detected when ADP is replaced by ATP, GDP, phosphoenolpyruvate, diphosphate or polyphosphate.

## Orthologs
- ADP-dependent glucokinase (ADPGK, K08074): human ADPGK
- ADP-dependent phosphofructokinase/glucokinase (pfkC, K00918)

## History
- EC 2.7.1.147 created 2001, modified 2020

## References
- Kengen SW et al. Purification and characterization of a novel ADP-dependent glucokinase from the hyperthermophilic archaeon Pyrococcus furiosus. J Biol Chem 270:30453-7 (1995) PMID:8530474
- Koga S et al. Biochemical characterization, cloning, and sequencing of ADP-dependent (AMP-forming) glucokinase from two hyperthermophilic archaea, Pyrococcus furiosus and Thermococcus litoralis. J Biochem 128:1079-85 (2000) PMID:11098152
- Aslam M et al. Identification of the glucosamine kinase in the chitinolytic pathway of Thermococcus kodakarensis. J Biosci Bioeng 125:320-326 (2018) PMID:29146530
